Benzoate degradation via hydroxylation in Pseudomonas aeruginosa (strain ATCC 15692 / DSM 22644 / CIP 104116 / JCM 14847 / LMG 12228 / 1C / PRS 101 / PAO1)

Class: Aromatic compound metabolism

Sub-pathway: 3,4-dihydroxybenzoate from benzoate
Step 2 of 2: p-hydroxybenzoate hydroxylase, gene pobA (PA0247), UniProt P20586, EC 1.14.13.2
  4-hydroxybenzoate + NADPH + O2 + H(+) = 3,4-dihydroxybenzoate + NADP(+) + H2O [RHEA:19477] PMID:1910043, PMID:31639299
  Cofactors: FAD
  Evidence for the pathway: curator inference
